Stt3b, STT3, subunit of the oligosaccharyltransferase complex, homolog B (S. cerevisiae) (Mus musculus)
============================================================

Lipid-related gene in the LIPID MAPS Proteome Database (LMP004846). Gene ID 68292. UniProt Q3TDQ1.

Synonyms: 1300006C19Rik; Simp
Alternate names: dolichyl-diphosphooligosaccharide--protein glycosyltransferase subunit STT3B; STT3-B; B6dom1 antigen; oligosaccharyl transferase subunit STT3B; source of immunodominant MHC-associated peptides
Map Location: 9 F3 9
EC Number: 2.4.99.18
Catalytic Activity: Dolichyl diphosphooligosaccharide + [protein]- L-asparagine = dolichyl diphosphate + a glycoprotein with the oligosaccharide chain attached by N-beta-D-glycosyl linkage to a protein L-asparagine.
Function: Catalytic component of oligosaccharyltransferase (OST) complex which catalyzes the transfer of a high mannose oligosaccharide from a lipid-linked oligosaccharide donor to an asparagine residue within an Asn-X-Ser/Thr consensus motif in nascent polypeptide chains. N-glycosylation occurs cotranslationally and the complex associates with the Sec61 complex at the channel-forming translocon complex that mediates protein translocation across the endoplasmic reticulum (ER). STT3B is present in a small subset of OST complexes and mediates both cotranslational and post-translational N-glycosylation of target proteins: STT3B-containing complexes are required for efficient cotranslational glycosylation and while they are less competent than STT3A-containing complexes for cotranslational glycosylation, they have the ability to mediate glycosylation of some nascent sites that are not accessible for STT3A. STT3B-containing complexes also act post-translationally and mediate modification of skipped glycosylation sites in unfolded proteins. Plays a role in ER-associated degradation (ERAD) pathway that mediates ubiquitin-dependent degradation of misfolded endoplasmic reticulum proteins by mediating N-glycosylation of unfolded proteins, which are then recognized by the ERAD pathway and targeted for degradation (By similarity). {ECO:0000250}.
Subcellular Location: Endoplasmic reticulum membrane; Multi-pass membrane protein.
Subunit: Component of the oligosaccharyltransferase (OST) complex. OST seems to exist in different forms which contain at least RPN1, RPN2, OST48, DAD1, OSTC, KRTCAP2 and either STT3A or STT3B. OST can form stable complexes with the Sec61 complex or with both the Sec61 and TRAP complexes (By similarity). {ECO:0000250}.
KEGG pathways: N-Glycan biosynthesis; Protein processing in endoplasmic reticulum
GO function: dolichyl-diphosphooligosaccharide-protein glycotransferase activity (ISS)
GO process: co-translational protein modification (ISS); ER-associated ubiquitin-dependent protein catabolic process (ISS); glycoprotein catabolic process (ISS); post-translational protein modification (ISS); protein N-linked glycosylation via asparagine (ISS); response to unfolded protein (ISS)
GO component: integral component of membrane (IEA); oligosaccharyltransferase complex (ISS)
Domains: Oligosaccharyl transferase, STT3 subunit